A biochemical reaction

Equation:
Quinate + NAD+ <=> 3-Dehydroquinate + NADH + H+

Compounds:
NAD+ (C00003, C21H28N7O14P2)
NADH (C00004, C21H29N7O14P2)
H+ (C00080, H)
Quinate (C00296, C7H12O6)
3-Dehydroquinate (C00944, C7H10O6)

Substrate-product pairs:
NAD+ / NADH (RC00001)
Quinate / 3-Dehydroquinate (RC00154)

Pathways:
Phenylalanine, tyrosine and tryptophan biosynthesis (map00400)
Metabolic pathways (map01100)

Name of this reaction: L-quinate:NAD+ 3-oxidoreductase
KEGG reaction R01872
Also called: Quinate:NAD+ 5-oxidoreductase

Enzymes:
quinate/shikimate dehydrogenase (NAD+) (EC 1.1.1.24)
quinate/shikimate dehydrogenase [NAD(P)+] (EC 1.1.1.282)

Orthologs:
quinate/shikimate dehydrogenase (ydiB, K05887): E. coli ydiB
quinate dehydrogenase (QUTB, QA-3, K09484)
quinate/shikimate dehydrogenase (NAD+) (qsuD, K25901)

Comment:
3-Dehydroquinate was formerly called "5-Dehydroquinate" on old nomenclature system of numbering

Cross-references:
RHEA: 22367
